Bordbar2011_TissueSpecific-Hepatocyte_MetabolicNetwork (BioModels MODEL1111070001): Pyruvate Metabolism
Organism: Homo sapiens
15 reactions and 27 genes.

1. alcohol dehydrogenase, forward rxn (ethanol -> acetaldehyde)
   Ethanol + NAD+ => Acetaldehyde + H+ + NADH  (cytoplasm)
   Genes: NM_000672.2

2. aldehyde dehydrogenase (acetaldehyde, NAD), EC 1.2.1.3, 1.2.1.5
   Acetaldehyde + H2O + NAD+ => Acetate + 2 H+ + NADH  (cytoplasm)
   Genes: NM_000696.2

3. acetyl-CoA synthetase, EC 6.2.1.1
   Acetate + ATP + CoA => Acetyl-CoA + AMP + Diphosphate  (cytoplasm)
   Genes: NM_023928.2 or NM_018677.2 or NM_139274.1

4. acetyl-CoA hydrolase, EC 3.1.2.1
   Acetyl-CoA + H2O => Acetate + CoA + H+  (cytoplasm)
   Genes: NM_130767.2

5. malic enzyme (NAD), mitochondrial, EC 1.1.1.38, 1.1.1.39
   L-Malate + NAD+ => CO2 + NADH + Pyruvate  (mitochondrion)
   Genes: NM_002396.3

6. malic enzyme (NADP)
   L-Malate + NADP+ <=> CO2 + NADPH + Pyruvate  (mitochondrion)
   Genes: NM_001014811.1 or NM_002396.3 or NM_006680.2

7. pyruvate carboxylase, mitochondrial, EC 6.4.1.1
   ATP + Bicarbonate + Pyruvate => ADP + H+ + Oxaloacetate + Phosphate  (mitochondrion)
   Genes: NM_001040716.1 or NM_000920.2 or NM_022172.1

8. pyruvate dehydrogenase, mitochondrial, EC 1.2.1, 1.2.1.51, 1.2.4.1
   CoA + NAD+ + Pyruvate => Acetyl-CoA + CO2 + NADH  (mitochondrion)
   Genes: (NM_001931.2 and (NM_000108.3 and NM_003477.1) and (NM_000925.1 and NM_005390.3)) or (NM_001931.2 and (NM_000108.3 and NM_003477.1) and (NM_000284.1 and NM_000925.1))

9. acetyl-CoA hydrolase, mitochondrial
   Acetyl-CoA + H2O => Acetate + CoA + H+  (mitochondrion)

10. acetyl-CoA synthetase, EC 6.2.1.1
   Acetate + ATP + CoA => Acetyl-CoA + AMP + Diphosphate  (mitochondrion)
   Genes: NM_032501.2

11. malic enzyme (NADP)
   L-Malate + NADP+ <=> CO2 + NADPH + Pyruvate  (cytoplasm)
   Genes: NM_002395.2

12. pyruvate transport, mitochondrial
   H+ [cytoplasm] + Pyruvate [cytoplasm] => H+ [mitochondrion] + Pyruvate [mitochondrion]
   Genes: NM_003051.3

13. D-lactate dehydrogenase, cytosolic/mitochondrial
   D-Lactate [cytoplasm] + 2 Ferricytochrome c [mitochondrion] => 2 H+ [cytoplasm] + Pyruvate [cytoplasm] + 2 Ferrocytochrome c [mitochondrion]
   Genes: NM_144607.2

14. hydroxyacylglutathione hydrolase, EC 3.1.2.6
   H2O + (R)-S-Lactoylglutathione => Reduced glutathione + H+ + D-Lactate  (cytoplasm)
   Genes: NM_032304.2 or NM_207112.1 or NM_005326.4 or NM_001040427.1

15. lactoylglutathione lyase, EC 4.4.1.5
   Reduced glutathione + Methylglyoxal => (R)-S-Lactoylglutathione  (cytoplasm)
   Genes: NM_006708.1

Genes: NM_130767.2, NM_023928.2, NM_018677.2, NM_139274.1, NM_032501.2, NM_000672.2, NM_000696.2, NM_144607.2, NM_032304.2, NM_207112.1, NM_005326.4, NM_001040427.1, NM_006708.1, NM_002396.3, NM_002395.2, NM_001014811.1, NM_006680.2, NM_001040716.1, NM_000920.2, NM_022172.1, NM_001931.2, NM_000108.3, NM_003477.1, NM_000925.1, NM_005390.3, NM_000284.1, NM_003051.3